Reaction: aldehyde (CHEBI:17478) + water (CHEBI:15377) + 1,4-benzoquinones (CHEBI:132124) => carboxylic acid (CHEBI:33575) + hydroquinones (CHEBI:24646)

Mechanism proposal 1 (rating 3 of 3): The general reaction is attack of hydroxide on the aldehyde, while the terminal aldehyde hydride is transferred to the sulfido ligand of Mo. The mechanism proceeds as follows: In the resting enzyme, moldybdenum is Mo(VI) and coordinated to molybdopterin and water, with oxo and sulfido ligands. Glu 869 deprotonates the coordinated water as it attacks, as hydroxide, the electrophilic carbonyl. At the same time, the aldehyde delivers hydride to the sulfido ligand. This reduces the Mo=S bond to Mo-S, with Mo(IV) reduced to Mo(VI). The carboxylic acid product is bound to Mo(VI). Glu 869 coordinates to Mo(IV), with the carboxylic proton being transferred to a general base (another water molecule) and the carboxylic acid product being released from Mo(IV). An electron is transferred from Mo(IV) to one of the iron-sulphur clusters. Mo(IV) is thus oxidised to Mo(V). A second electron is transferred from Mo(V) to one of the iron-sulphur clusters. Mo(V) is thus oxidised to Mo(VI), with the sulfide proton being removed by a general base (a third water molecule) and the Mo=S bond regenerated. The Mo oxidation steps are not fully known in terms of which iron-sulphur cluster atoms accept and pass on electrons. Ultimately, the electrons from the reduced iron-sulphur clusters are passed to an external acceptor. Mop is able to form part of electron transfer chains together with flavoredoxin. However, Mop does not bind a flavin cofactor, unlike its relative xanthine oxidase.
Step 1. Glu869 deprotonates the water in the coordination sphere of Mo(VI), which initiates a nucleophilic attack on the aldehyde in a substitution reaction, which eliminates a hydride ion, which adds to the sulfur dianion which is also in the Mo(VI) coordination sphere, eventually reducing Mo(VI) to Mo(IV).
Step 2. Water deprotonates Glu869, which initiates a nucleophilic attack on the Mo(IV) centre, displacing the carboxylic acid product in a substitution reaction.
Step 3. A single electron is transferred from Mo(IV) to an acceptor via two iron-sulfur clusters.
Step 4. Water deprotonates the thiolate group part of the Mo(V) coordination sphere, causing the elimination of Glu869 from the Mo(V) coordination sphere, and transfer of the second electron from Mo(V) to the acceptor via two iron-sulfur clusters.
Chemical components: intermediate collapse, intermediate terminated, electron transfer, cofactor used, decoordination from a metal ion, intermediate formation, proton transfer, bimolecular nucleophilic addition, native state of cofactor regenerated, overall product formed, bimolecular nucleophilic substitution, hydride transfer, coordination to a metal ion, acidic bimolecular nucleophilic substitution, hydrolysis, enzyme-substrate complex cleavage, electron relay, overall reactant used, native state of enzyme regenerated
References: (PMID:9242907); (PMID:8799115); (PMID:8218223); (PMID:25261288); (PMID:19459677); (PMID:16480912)

Catalytic residues:
- Glu869 (Glu869 in PDB 1vlb chain A, CATH 3.30.365.10): covalently attached, hydrogen bond acceptor, hydrogen bond donor, metal ligand, nucleofuge, nucleophile, proton acceptor, proton donor

The enzyme is aldehyde dehydrogenase (FAD-independent) (EC 1.2.99.7), M-CSA entry 105. Reference protein: mop (Q46509) of Megalodesulfovibrio gigas (Desulfovibrio gigas).
The sulfate-reducing bacteria Desulfovibrio gigas synthesises a xanthine oxidase-related molybdenum-iron protein aldehyde oxidoreductase (Mop) which catalyses the oxidation of aldehydes to carboxylic acids. Mop contains two separate [2Fe-2S] clusters, and an Mo ion held by a pterin derivative called molybdopterin cytosine dinucleotide (together called the molybedenum cofactor, Mo-co).
